Curated chemical-gene interactions, Comparative Toxicogenomics Database
Organism: Mus musculus

Interactions in context:
- the compound promotes the reaction [[CSF2 protein co-treated with Lipopolysaccharides] results in increased abundance of Nitric Oxide] (PMID 7884313)
- [IFNG protein co-treated with the compound] results in increased abundance of Nitric Oxide (PMID 7884313)
- IFNG protein promotes the reaction [[Lipopolysaccharides co-treated with the compound] results in increased abundance of Nitric Oxide] (PMID 7884313)
- Lipopolysaccharides promotes the reaction [[IFNG protein co-treated with the compound] results in increased abundance of Nitric Oxide] (PMID 7884313)

Compound: hydroxyhydroquinone (MeSH C013038)
